Pathway: L-threonine biosynthesis
Organism: Aliarcobacter butzleri (strain RM4018) (Arcobacter butzleri)

Class: Amino-acid biosynthesis

Sub-pathway: L-threonine from L-aspartate
Step 4 of 5: Homoserine kinase, gene thrB (Abu_2041), UniProt A8EWD5, EC 2.7.1.39
  L-homoserine + ATP = O-phospho-L-homoserine + ADP + H(+) [RHEA:13985]
  Location: Cytoplasm
  Function: Catalyzes the ATP-dependent phosphorylation of L-homoserine to L-homoserine phosphate.
  Evidence for the pathway: by sequence model
